RAB6A
Type: protein
Organism: Homo sapiens
Identifier: P20340
Protein name: Ras-related protein Rab-6A

Targets:
1. RAB6A up-regulates Neurite_outgrowth (phenotype) (indirect). PMID 25492866
2. RAB6A up-regulates Synaptic_vesicle_exocytosis (phenotype) (indirect). PMID 20360680
3. RAB6A up-regulates the activity of VPS13B by binding. PMID 25492866
4. RAB6A down-regulates the activity of VPS13B by binding. PMID 25492866